Cartoon representing LPA-activated signaling cascades that regulate OHC motility, as suggested by our results and previous studies (in black font), as well as potential mediators and interactions that require confirmation (gray font)
PKCα-Mediated Signals Regulate the Motile Responses of Cochlear Outer Hair Cells. Channy Park, et al. Biophys J. 2015 May 5;108(9):2171-2180. PMC4423042, F6

Cartoon representing LPA-activated signaling cascades that regulate OHC motility, as suggested by our results and previous studies (in black font), as well as potential mediators and interactions that require confirmation (gray font). LPA activation of the RhoA/ROCK/LIMK1/cofilin pathway would target actin-filament dynamics, enhancing actin depolymerization. In turn, activation of the RhoA/ROCK/PKCα/ adducin pathway would phosphorylate adducin at Ser-726, inhibiting actin-spectrin binding. However, these two signaling cascades would be working in parallel, with PKCα facilitating cofilin phosphorylation by a still unknown mechanism. The final result of the activation of these two signaling pathways would be the same, i.e., a decrease in the integrity of the OHC actin/spectrin-based cortical cytoskeletal network.

Text mining of the figure suggests these Homo sapiens genes: LPA, RHOA, LIMK1
